Candidate Homo sapiens genes, from OCR of the figure and alias matching: AKT1, VEGFD, CYBB, VEGFB, SETD2, PGF, AKT2, AKT3, VEGFA, MMP14, PDLIM5, VEGFC

Caption: Following ischemic injury, ROS production is increased in entire BM in a Nox2-dependent manner, which is required for increasing hypoxic niche and its downstream HIF-1α and VEGF expression throughout the BM. Ischemic injury-induced Nox2-derived ROS also increase Akt phosphorylation and its downstream MT1-MMP expression and MMP-9 activity in BM. It is possible that ROS and Akt pathway are involved in HIF-1a expression through hypoxia-independent mechanism (dotted arrows). These Nox2-dependent alterations of BM microenvironment promote progenitor cell survival and expansion, thereby promoting their mobilization, leading to reparative neovascularization and tissue repair. (ROS; reactive oxygen species, BM; bone marrow, HIF-1α; hypoxia inducible factor-1α, MMP; matrix metalloproteinase and MT1-MMP; membrane type1-MMP also known as MMP14)
Paper: NADPH Oxidase 2 Regulates Bone Marrow Microenvironment Following Hindlimb Ischemia: Role in Reparative Mobilization of Progenitor Cells. Norifumi Urao, et al. Stem Cells. ;30(5):923-934. PMC3703153, F7
Pathway figure: NADPH Oxidase 2 Regulates Bone Marrow Microenvironment Following Hindlimb Ischemia: Role in Reparative Mobilization of Progenitor Cells
